MNXR122971: 4-hydroxylamino-2,6-dinitrotoluene hydroxylaminoreductase

Reaction: 4-hydroxylamino-2,6-dinitrotoluene (MNXM1803) + a reduced two electron carrier (MNXM36) = 4-amino-2,6-dinitrotoluene (MNXM3497) + Acceptor (MNXM8975) + H2O (WATER)
Not balanced or not checked.
EC numbers: 1.7.99; 1.7.99.-

The same reaction in each source database:
- MetaCyc RXN-9750 (4-hydroxylamino-2,6-dinitrotoluene hydroxylaminoreductase): 4-hydroxylamino-2,6-dinitrotoluene + a reduced two electron carrier + H+ => 4-amino-2,6-dinitrotoluene + H2O + an oxidized electron carrier
- ModelSEED rxn42749 (4-hydroxylamino-2,6-dinitrotoluene hydroxylaminoreductase): H+ + 4-Hydroxylamino-2,6-dinitrotoluene + Donor-H2 = H2O + 4-Amino-2,6-dinitrotoluene + Acceptor
